# hypothetical protein (PA3844)

Organism: Pseudomonas aeruginosa PAO1
Location: Unknown
Specific function: protein binding

## Gene Ontology
Function: protein binding